Regulon: SMb21706 regulon
Organism: Agrobacterium tumefaciens str. C58 (Cereon)
Source: RegPrecise 3
Regulator type: Transcription factor
Regulation mode: repressor
Size: 1 genes in 1 operons
Method: comparative genomics reconstruction; positions are relative to the first gene's start codon
Biological process: Sugar utilization
Regulator family: LacI
Regulator locus tag: Atu5078
Regulog: SMb21706 - Rhizobiales

Regulated operons:
- SMb21706. Sites: CAGAGAAAACGTTTTCTCTA at -78 (score 6.1); TTGAAAAAACGATTTCTCAC at -56 (score 6). Genes: SMb21706 (Atu5078): Transcriptional regulator, LacI family.
